small subunit ribosomal protein S22
KEGG ortholog K17401
Symbol: MRPS22

[Pathways]
  Ribosome (map03010)

[Diseases]
  Ovarian dysgenesis (H00599)
  Combined oxidative phosphorylation deficiency (H00891)

[Functional classification]
  KEGG Orthology (KO) > Brite Hierarchies > Protein families: genetic information processing > Ribosome
  Ribosome > Ribosomal proteins > Mitochondria/ Chloroplast > Small subunit
  Ribosomal proteins [br01610.html] > Ribosomal proteins in prokaryotes and eukaryotes

[Genes in model organisms]
  Homo sapiens (human): MRPS22
  Mus musculus (house mouse): Mrps22
  Drosophila melanogaster (fruit fly): mRpS22
  Caenorhabditis elegans (nematode): mrps-22
  Rattus norvegicus (rat): Mrps22
  Danio rerio (zebrafish): mrps22

[Cross-references]
  GO: 0005763

[References]
  Cavdar Koc E et al. The small subunit of the mammalian mitochondrial ribosome. Identification of the full complement of ribosomal proteins present. J Biol Chem 276:19363-74 (2001) PMID:11279123
